MNXR153885: Formation of 2-Methyl-3-Hydroxy-Valerate

Reaction: NADH + H(+) + 2-methyl-3-ketovaleric acid = 2-Methyl-3-hydroxyvaleric acid + NAD(+)
Mass and charge balanced.

The same reaction in each source database:
- BiGG 2M3HVACc (Formation of 2-Methyl-3-Hydroxy-Valerate): Nicotinamide adenine dinucleotide + 2-Methyl-3-Hydroxy-Valerate = H+ + Nicotinamide adenine dinucleotide - reduced + 2-Methyl-3-Oxo-Valerate
- VMH 2M3HVACc: h + Nicotinamide adenine dinucleotide - reduced + 2-Methyl-3-Oxo-Valerate => Nicotinamide adenine dinucleotide + 2-Methyl-3-Hydroxy-Valerate
